Reaction: (22S,24R)-22-hydroxy-5alpha-ergostan-3-one + H2O = 3-dehydro-6-deoxoteasterone
Not balanced or not checked.
Compounds:
- (22S,24R)-22-hydroxy-5alpha-ergostan-3-one (MNXM730419; chebi:59411), C28H48O2, charge 0, SMILES CC(C)[C@H](C)C[C@H](O)[C@@H](C)[C@H]1CC[C@H]2[C@@H]3CC[C@H]4CC(=O)CC[C@]4(C)[C@H]3CC[C@]12C
- H2O (WATER; mnx:WATER), H2O, charge 0, SMILES [H]O[H]
- 3-dehydro-6-deoxoteasterone (MNXM732213; chebi:20710), C28H48O3, charge 0, SMILES CC(C)[C@H](C)[C@@H](O)[C@H](O)[C@@H](C)[C@H]1CC[C@H]2[C@@H]3CC[C@H]4CC(=O)CC[C@]4(C)[C@H]3CC[C@]12C

The same reaction in each source database:
- ModelSEED: H2O + 22alpha-Hydroxy-5alpha-campestan-3-one = 2 H+ + 3-Dehydro-6-deoxoteasterone

Names: rxn962_c; rxn962_x
EC numbers: 1.14.-.-
Source identifiers: ModelSEED rxn33771, ModelSEED rxn33801
MetaNetX MNXR180369
